Glycolysis in Brucella suis biovar 1 (strain 1330)

Class: Carbohydrate degradation

Sub-pathway: D-glyceraldehyde 3-phosphate and glycerone phosphate from D-glucose
Step 2 of 4: Glucose-6-phosphate isomerase, gene pgi (BR0285), UniProt Q8G2N3, EC 5.3.1.9
  alpha-D-glucose 6-phosphate = beta-D-fructose 6-phosphate [RHEA:11816]
  Location: Cytoplasm
  Evidence for the pathway: by sequence model

Sub-pathway: D-glyceraldehyde 3-phosphate from glycerone phosphate
Step 1 of 1: Triosephosphate isomerase, gene tpiA (BR1138), UniProt Q8G0F7, EC 5.3.1.1
  D-glyceraldehyde 3-phosphate = dihydroxyacetone phosphate [RHEA:18585]
  Location: Cytoplasm
  Function: Involved in the gluconeogenesis. Catalyzes stereospecifically the conversion of dihydroxyacetone phosphate (DHAP) to D-glyceraldehyde-3-phosphate (G3P).
  Evidence for the pathway: by sequence model

Sub-pathway: pyruvate from D-glyceraldehyde 3-phosphate
Step 2 of 5: Phosphoglycerate kinase, gene pgk (BR1729), UniProt Q8FYX8, EC 2.7.2.3
  (2R)-3-phosphoglycerate + ATP = (2R)-3-phospho-glyceroyl phosphate + ADP [RHEA:14801]
  Location: Cytoplasm
  Evidence for the pathway: by sequence model
Step 3 of 5: 2,3-bisphosphoglycerate-dependent phosphoglycerate mutase, gene gpmA (BRA1052), UniProt P59160, EC 5.4.2.11
  (2R)-2-phosphoglycerate = (2R)-3-phosphoglycerate [RHEA:15901]
  Function: Catalyzes the interconversion of 2-phosphoglycerate and 3-phosphoglycerate.
  Evidence for the pathway: by sequence model
Step 4 of 5: Enolase, gene eno (BR1132), UniProt Q8G0G3, EC 4.2.1.11
  (2R)-2-phosphoglycerate = phosphoenolpyruvate + H2O [RHEA:10164]
  Cofactors: Mg(2+)
  Location: Cytoplasm. Secreted. Cell surface
  Function: Catalyzes the reversible conversion of 2-phosphoglycerate (2-PG) into phosphoenolpyruvate (PEP). It is essential for the degradation of carbohydrates via glycolysis.
  Evidence for the pathway: by sequence model
